Possible Homo sapiens genes, matched automatically to the figure's text: EGF, EGFR, GRB2, GAB1, SRC

Caption: Schematic diagram of signaling pathways used by EGF to stimulate goblet cell proliferation. Src could interact with PI-3K before or after its activation. AKT interacts with the ERK1/2 pathway at an unknown step. EGF, epidermal growth factor; EGF receptor, epidermal growth factor receptor; PLCγ1, phospholipase C gamma1; PKCα, protein kinase C alpha; Pyk2, a nonreceptor tyrosine kinase; Src, a nonreceptor tyrosine kinase; PI-3K, phosphoinositide 3-kinase; AKT, serine/threonine-specific protein kinase; Shc, adaptor protein; Grb2, adaptor protein; Ras, a GTPase; Raf, mitogen-activated protein kinase kinase kinase; MEK, mitogen-activated protein kinase kinase; ERK1/2, extracellular regulated kinase 1/2, also known as mitogen-activated protein kinase.
Paper: Role of PKCα Activation of Src, PI-3K/AKT, and ERK in EGF-Stimulated Proliferation of Rat and Human Conjunctival Goblet Cells. Dayu Li, et al. Invest Ophthalmol Vis Sci. 2013 Aug;54(8):5661-5674. PMC3756614, F11
Pathway figure: Signaling pathways used by EGF to stimulate goblet cell proliferation
